increase oxidation of the di-copper moiety of the hemocyanin active site leads to Cognitive, sensed as hypoxic/low oxygen environment
Key event relationship 2800, AOP-Wiki
Upstream event: increase oxidation of the di-copper moiety of the hemocyanin active site
Downstream event: Cognitive, sensed as hypoxic/low oxygen environment

Part of:
- Energy deposition from internalized Ra-226 decay lower oxygen binding capacity of hemocyanin (AOP 473)